The signaling networks involving IAA, NO, and cellular messengers that regulate ARF in cucumber
Nitric Oxide Mediates the Indole Acetic Acid Induction Activation of a Mitogen-Activated Protein Kinase Cascade Involved in Adventitious Root Development. Gabriela Carolina Pagnussat, et al. Plant Physiol. 2004 May;135(1):279-286. PMC429373, F7

Schematic illustration of the signaling networks involving IAA, NO, and cellular messengers that regulate ARF in cucumber. The auxin IAA triggers a transient NO accumulation (). In turn, NO regulates the activation of a MAPK signaling cascade. This pathway could be mediating both mitotic process and the expression of auxin-responsive genes (). In parallel, a cGMP-dependent pathway is also present leading to ARF (). NO-mediated signaling pathways that regulate ARF in cucumber: light gray, cGMP-independent; dark gray, cGMP-dependent.
